Type: protein
Organism: Homo sapiens

Targets:
- [this protein] is a component of AP-1/clathrin vescicle (complex). PMID 23103167
- [this protein] is a component of AP-2/clathrin vescicle (complex). PMID 24789820
- [this protein] is a component of AP-3/clathrin vescicle (complex). PMID 23103167

Regulator: CLTB
Identifier: P09497
Protein name: Clathrin light chain B